MNXR137206: Enoyl-[acyl-carrier protein] reductase [NADPH, B-specific], mitochondrial

Reaction: trans-but-2-enoyl-ACP (MNXM13097) + NADPH (MNXM738702) = NADP(+) (MNXM5) + Butyryl-ACP (MNXM728734)
Not balanced or not checked.
Compounds:
- trans-but-2-enoyl-ACP (MNXM13097; seedM:cpd16847)
- NADPH (MNXM738702; chebi:57783), C21H26N7O17P3, charge -4, SMILES NC(=O)C1=CN([C@@H]2O[C@H](COP(=O)([O-])OP(=O)([O-])OC[C@H]3O[C@@H](N4C=NC5=C4N=CN=C5N)[C@H](OP(=O)([O-])[O-])[C@@H]3O)[C@@H](O)[C@H]2O)C=CC1
- NADP(+) (MNXM5; chebi:58349), C21H25N7O17P3, charge -3, SMILES NC(=O)C1=CC=C[N+]([C@@H]2O[C@H](COP(=O)([O-])OP(=O)([O-])OC[C@H]3O[C@@H](N4C=NC5=C4N=CN=C5N)[C@H](OP(=O)([O-])[O-])[C@@H]3O)[C@@H](O)[C@H]2O)=C1
- Butyryl-ACP (MNXM728734; seedM:cpd11464)

The same reaction in each source database:
- ModelSEED rxn12921 (Enoyl-[acyl-carrier protein] reductase [NADPH, B-specific], mitochondrial; ETR1_1; Enoyl-[acyl-carrier protein] reductase [NADPH, B-specific]; Enoyl-[acyl-carrier-protein] reductase [NADH]): NADPH + H+ + trans-but-2-enoyl-ACP = NADP + Butyryl-ACP
- ModelSEED rxn30122 (Enoyl-[acyl-carrier-protein] reductase [NADH]; Enoyl-[acyl-carrier protein] reductase [NADPH, B-specific]; FAS1_1_2): NADPH + H+ + trans-but-2-enoyl-ACP = NADP + Butyryl-ACP
